DEPDC5: pathway-derived functional interactions
Reactome functional interaction network. Organism: Homo sapiens.

- DEPDC5 inhibits (-) [inhibition, same complex] CASTOR1, CASTOR2, SAMTOR, SESN1, SESN2.
- DEPDC5 is functionally linked, without direction, to [activation, inhibition] ATP6V0B, ATP6V0C, ATP6V0D1, ATP6V0D2, ATP6V0E1, ATP6V0E2, ATP6V1A, ATP6V1B1, ATP6V1B2, ATP6V1C1, ATP6V1C2, ATP6V1D, ATP6V1E1, ATP6V1E2, ATP6V1F, ATP6V1G1, ATP6V1G2, ATP6V1G3, ATP6V1H, LAMTOR1, LAMTOR2, LAMTOR3, LAMTOR4, LAMTOR5, MLST8, MTOR, RHEB, RPTOR, RRAGA, RRAGB, RRAGC, RRAGD, TCIRG1.
- DEPDC5 is functionally linked, without direction, to [same complex, same reaction] ITFG2, KICS2, KPTN, MIOS, NPRL2, NPRL3, SEC13, SEH1L, SZT2, WDR24, WDR59.